Genotoxic stress signaling pathway
The Many Roles of Ubiquitin in NF-κB Signaling. Gilles Courtois, et al. Biomedicines. 2018 Jun;6(2):43. PMC6027159, Figure 13

Genotoxic stress signaling pathway. Components and mechanisms ensuring signal transduction in the two proposed pathways are depicted, with black arrows indicating ubiquitination processes and grey arrows phosphorylation. M1- and K63-linked polyubiquitination is indicated with yellow and green hexagons, respectively. Blue squares labeled S indicate sumoylation whereas red hexagons indicate monoubiquitination. The participation of RIPK1 in the cytoplasmic events is indicated but with a question mark since how it relates to these two pathways, or another one, is unclear. See text for details.

Automatic matches of the figure's words to Homo sapiens gene names (unchecked): TRAF6, RIPK1, XIAP, ATM, TAB1, TAB2, TAB3, SHARPIN
